Pathway figure: HIF-1A in cerebral ischemia
Paper: HIF-1α in cerebral ischemia. Peiliang Dong, et al. Mol Med Rep. 2022 Feb;25(2):41. PMC8674706, F1
Possible Mus musculus genes, matched automatically to the figure's text: Vhl, Hif1a, Epo

Caption: Under normoxic conditions, the proline and lysine residues on the oxygen-dependent degradation domain of HIF-1α are hydroxylated, and modified HIF-1α interacts with the Von Hippel-Lindau E3 ubiquitin ligase complex via ubiquitin-proteasome pathway degradation. However, HIF-1α is stable under hypoxic conditions. With the help of co-activators, such as CBP and p300, HIF-1α forms a heterodimer with HIF-1β, and then HIF-1α is transferred to the nucleus and combines with the target gene HRE to induce downstream gene expression. HIF, hypoxia-inducible factor; HRE, hypoxia response element; CBP, cyclic adenosine monophosphate response element binding protein; p300, acetyltransferase; VEGF, vascular endothelial growth factor; EPO, erythropoietin; GLUT, glucose transporter type.
